iETEC_1333: Threonine and Lysine Metabolism
Organism: Escherichia coli ETEC H10407
19 reactions and 19 genes.

1. L-allo-threonine dehydrogenase (ATHRDHr), EC 1.1.1.381
   L-Allo-threonine + NADP+ <-> L-2-Amino-3-oxobutanoate + H+ + NADPH  (cytosol)
   Genes: ETEC_1609

2. L-2-amino-3-oxobutanoate decarboxylation (spontaneous) (AOBUTDs), EC 1.1.1.381
   L-2-Amino-3-oxobutanoate + H+ -> Aminoacetone + CO2  (cytosol)
   Genes: none (spontaneous)

3. Aminopropanol dehydrogenase reversible (APPLDHr), EC 2.3.1.37, 1.1.1.75
   Aminoacetone + H+ + NADH <-> 1-Aminopropan-2-ol + NAD+  (cytosol)
   Genes: ETEC_4214

4. Aspartate kinase (ASPK), EC 2.7.2.4
   L-Aspartate + ATP <-> 4-Phospho-L-aspartate + ADP  (cytosol)
   Genes: ETEC_0002 or ETEC_4209 or ETEC_4279

5. Aspartate-semialdehyde dehydrogenase (ASAD), EC 1.2.1.11
   L-Aspartate 4-semialdehyde + NADP+ + Phosphate <-> 4-Phospho-L-aspartate + H+ + NADPH  (cytosol)
   Genes: ETEC_3682

6. Homoserine dehydrogenase (NADPH) (HSDy), EC 1.1.1.3
   L-Homoserine + NADP+ <-> L-Aspartate 4-semialdehyde + H+ + NADPH  (cytosol)
   Genes: ETEC_4209 or ETEC_0002

7. Dihydrodipicolinate synthase (DHDPS)
   L-Aspartate 4-semialdehyde + Pyruvate -> 2,3-Dihydrodipicolinate + 2 H2O + H+  (cytosol)
   Genes: ETEC_2583

8. Dihydrodipicolinate reductase (NADPH) (DHDPRy), EC 1.3.1.26
   2,3-Dihydrodipicolinate + H+ + NADPH -> NADP+ + 2,3,4,5-Tetrahydrodipicolinate  (cytosol)
   Genes: ETEC_0031

9. Tetrahydrodipicolinate succinylase (THDPS), EC 2.3.1.117
   H2O + Succinyl-CoA + 2,3,4,5-Tetrahydrodipicolinate -> CoA + N-Succinyl-2-L-amino-6-oxoheptanedioate  (cytosol)
   Genes: ETEC_0161

10. Succinyldiaminopimelate transaminase (SDPTA), EC 2.6.1.17
   2-Oxoglutarate + N-Succinyl-LL-2,6-diaminoheptanedioate <-> L-Glutamate + N-Succinyl-2-L-amino-6-oxoheptanedioate  (cytosol)
   Genes: ETEC_3610

11. Homoserine kinase (HSK), EC 2.7.1.39
   ATP + L-Homoserine -> ADP + H+ + O-Phospho-L-homoserine  (cytosol)
   Genes: ETEC_0003

12. Threonine synthase (THRS), EC 4.2.3.1
   H2O + O-Phospho-L-homoserine -> Phosphate + L-Threonine  (cytosol)
   Genes: ETEC_0004

13. Threonine aldolase (THRA), EC 4.1.2.5, 4.1.2.48
   L-Threonine -> Acetaldehyde + Glycine  (cytosol)
   Genes: ETEC_2708 or ETEC_0937

14. Phospho-L-threonine phosphatase (periplasmic) (PTHRpp), EC 3.1.3
   H2O + L-Threonine O-3-phosphate -> Phosphate + L-Threonine  (periplasm)
   Genes: aphA

15. Succinyl-diaminopimelate desuccinylase (SDPDS), EC 3.5.1.18
   H2O + N-Succinyl-LL-2,6-diaminoheptanedioate -> LL-2,6-Diaminoheptanedioate + Succinate  (cytosol)
   Genes: ETEC_2576

16. Diaminopimelate epimerase (DAPE), EC 5.1.1.7
   LL-2,6-Diaminoheptanedioate <-> Meso-2,6-Diaminoheptanedioate  (cytosol)
   Genes: ETEC_4088

17. Diaminopimelate decarboxylase (DAPDC), EC 4.1.1.20
   Meso-2,6-Diaminoheptanedioate + H+ -> CO2 + L-Lysine  (cytosol)
   Genes: ETEC_3025

18. Lysine decarboxylase (LYSDC), EC 4.1.1.18
   H+ + L-Lysine -> 1,5-Diaminopentane + CO2  (cytosol)
   Genes: ETEC_0181

19. L-allo-Threonine Aldolase (THRA2)
   L-Allo-threonine -> Acetaldehyde + Glycine  (cytosol)
   Genes: ETEC_2708 or ETEC_0937

Genes: ETEC_4214, ETEC_3682, ETEC_1609, ETEC_0002, ETEC_4209, ETEC_4279, ETEC_0031, ETEC_2583, ETEC_3025, ETEC_4088, ETEC_0003, ETEC_0181, aphA, ETEC_2576, ETEC_3610, ETEC_0161, ETEC_2708, ETEC_0937, ETEC_0004